Metabolomic Profiling for Histologically Fibrotic Stage in Chronic Drug-Induced Liver Injury
Metabolomic Profiling for Histologically Fibrotic Stage in Chronic Drug-Induced Liver Injury. Xian He, et al. Front Pharmacol. 2022;13:896198. PMC9163384, F4

Metabolite pathway alterations involved in chronic DILI with fibrosis. A typical feature was that the synthesis of primary bile acids and histidine metabolites, and a series of metabolites related to lipids (e.g., ether lipid and sphingolipid) were significantly increased. This accumulation of lipid metabolisms persisted from the development of nonsignificant fibrosis to significant fibrosis to advanced fibrosis. In advanced fibrosis, metabolites of the fatty acid and pentose phosphate pathways were accumulated while the glycerophospholipid metabolites were found to decrease.
